Autophagy: The Potential Link between SARS-CoV-2 and Cancer
Autophagy: The Potential Link between SARS-CoV-2 and Cancer. Parham Habibzadeh, et al. Cancers (Basel). 2021 Nov;13(22):5721. PMC8616402, F2

SARS-CoV-2 infects enterocytes through ACE2 receptors and TMPRSS2 expressed on their surface. The release of the viral genome and production of viral proteins (simplified in this schema) will lead to the interaction of various SARS-CoV-2 antigens with the host cell autophagy machinery. Overall, this will induce the blockage of the autophagic flux. The accumulation of reactive oxygen species, damaged cellular proteins and organelles, and acquired genetic defects due to various stressors can lead to the development of malignancies. Furthermore, infection can also interfere with the cellular MHC-I antigen-presentation pathway, blunting the ability of host cytotoxic CD8+ T cells to recognize potential oncogenic antigens.
